Relations between molecules in a Homo sapiens pathway from PathBank.
The pairs below are inferred automatically from reactions and complexes. Any citations are for those, not for the pair itself.

- alpha-lactose is consumed under control of LCT.
- alpha-lactose is used to produce D-glucopyranose, alpha-D-galactose.
- LCT controls production of alpha-D-galactose; D-glucopyranose [PMID 5774109, 6786877, 12594539].
- Found in complexes with one another: ATP1A1, ATP1A2, ATP1A3, ATP1A4, ATP1B1, ATP1B2, ATP1B3, FXYD2 [PMID 14681455, 18075585, 19542013, 21228272, 25772291, 35803952 and 1 more].

Genes (9): ATP1A1, ATP1A2, ATP1A3, ATP1A4, ATP1B1, ATP1B2, ATP1B3, FXYD2, LCT
Small molecules (3): D-glucopyranose; alpha-D-galactose; alpha-lactose

Pathway: Lactose Degradation